Reaction: beta-L-rhamnose (MNXM5074) + alpha-D-galacturonate-[rhamnogalacturonan I oligosaccharide] (MNXM8493) = L-Rhamnose-rhamnogalacturonan (MNXM735760) + H2O (WATER)
Not balanced or not checked.
Compounds:
- beta-L-rhamnose (MNXM5074; chebi:27586), C6H12O5, charge 0, SMILES C[C@@H]1O[C@H](O)[C@H](O)[C@H](O)[C@H]1O
- alpha-D-galacturonate-[rhamnogalacturonan I oligosaccharide] (MNXM8493; metacycM:D-galacturonate-rhamnogalacturonan), C6H8O7*, charge -1, SMILES [*]O[C@H]1O[C@H](C(=O)[O-])[C@H](O)[C@H](O)[C@H]1O
- L-Rhamnose-rhamnogalacturonan (MNXM735760; seedM:cpd27370), C6H11O5*, charge 0, SMILES [*]O[C@@H]1O[C@@H](C)[C@H](O)[C@@H](O)[C@H]1O
- H2O (WATER; mnx:WATER), H2O, charge 0, SMILES [H]O[H]

The same reaction in each source database:
- ModelSEED: H2O + L-Rhamnose-rhamnogalacturonan = beta-L-Rhamnose + D-galacturonate-rhamnogalacturonan

Names: rhamnogalacturonan rhamnohydrolase; RG alpha-L-rhamnopyranohydrolase; RG-rhamnohydrolase; RXN-12176.c; rhamnogalacturonan oligosaccharide alpha-L-Rha-(1->4)-alpha-D-GalA rhamnohydrolase
EC numbers: 3.2.1.174 (rhamnogalacturonan rhamnohydrolase)
Source identifiers: ModelSEED rxn22503
MetaNetX MNXR176297
